Emodin Alleviates Severe Acute Pancreatitis-Associated Acute Lung Injury by Inhibiting the Cold-Inducible RNA-Binding Protein (CIRP)-Mediated Activation of the NLRP3/IL-1B/CXCL1 Signaling
Emodin Alleviates Severe Acute Pancreatitis-Associated Acute Lung Injury by Inhibiting the Cold-Inducible RNA-Binding Protein (CIRP)-Mediated Activation of the NLRP3/IL-1β/CXCL1 Signaling. Qiushi Xu, et al. Front Pharmacol. 2021;12:655372. PMC8103163, F7

A diagram illustrates the potential mechanisms underlying the action of emodin in inhibiting SAP-ALI. During the process of SAP, CIRP is released from pancreatic islets into the blood and circulates into the lung, leading to the activation of the NF-κB signaling and NLRP3 inflammasome formation and pyroptosis of lung resident macrophages that release IL-1β. Subsequently, IL-1β induces CXCL1 expression in macrophages and others, and the increased CXCL1 recruits neutrophil infiltration into the lung, where the infiltrated neutrophils produce ROS, proteases, cytokines, and chemokines, damaging the lung tissues. Emodin may inhibit CIRP expression and the CIRP-related NF-kB signaling and NLRP3 inflammasome formation, IL-1β, and CXCL1 expression, mitigating neutrophil infiltration and lung damages, alleviating SAP-ALI. Hence, emodin targets the CIRP/NLRP3/IL-1β/CXCL1 pathway, the critical players in the pathogenesis of SAP-ALI, and may be a promising candidate for intervention of SAP-ALI.

Text mining of the figure suggests these Homo sapiens genes: IL1B, TLR4, NLRP3, GSDMD
